MIBiG BGC0003148: Malformin C, Malformin A2

Organism: Asperguillus brasiliensis  (NCBI taxon 319629)
Biosynthetic class: NRPS, Type I (release by other (Prediction of BGC was bioinformatic and no cyclase was identified in cluster) [doi:10.1038/s41598-018-36561-3])
Locus: GCA_001889945.1, positions 374134-389601. Evidence linking the locus to the compound: Knock-out studies [doi:10.1038/s41598-018-36561-3]
Annotation: completeness complete, quality high, entry retired (Invalid locus information GCA_001889945.1).

Compounds
- Malformin C: C23H39N5O5S2, 529.2393 Da; class Macrocyclic; SMILES CC(C[C@@H](C(N[C@@H]1CC(C)C)=O)NC([C@H](NC([C@@H](N2)CSSC[C@H](NC1=O)C2=O)=O)C(C)C)=O)C; bioactivity: antialgal at 100.0 micromolar; structure evidence: Mass spectrometry [doi:10.1038/s41598-018-36561-3]; database ids pubchem:21635794
- Malformin A2: C22H37N5O5S2, 515.2236 Da; class Macrocyclic; SMILES CC(C)C[C@@H]1C(=O)N[C@H](C(=O)N[C@@H]2CSSC[C@H](C(=O)N[C@H](C(=O)N1)C(C)C)NC2=O)C(C)C; structure evidence: Mass spectrometry [doi:10.1038/s41598-018-36561-3]; database ids pubchem:14759319, npatlas:NPA018745

References: doi:10.1038/s41598-018-36561-3, doi:10.1007/s10646-021-02389-3